Reaction: CDP-choline (MNXM1103046) + 1,2-Diacyl-sn-glycerol (MNXM738572) = CMP (MNXM1103302) + Lecithin (MNXM1107699) + H(+) (MNXM1)
Mass and charge balanced.
Compounds:
- CDP-choline (MNXM1103046; chebi:58779), C14H25N4O11P2, charge -1, SMILES C[N+](C)(C)CCOP(=O)([O-])OP(=O)([O-])OC[C@H]1O[C@@H](N2C=CC(N)=NC2=O)[C@H](O)[C@@H]1O
- 1,2-Diacyl-sn-glycerol (MNXM738572; seedM:cpd19004), C5H6O5*2, charge 0, SMILES [*]C(=O)OCC(CO)OC([*])=O
- CMP (MNXM1103302; chebi:60377), C9H12N3O8P, charge -2, SMILES NC1=NC(=O)N([C@@H]2O[C@H](COP(=O)([O-])[O-])[C@@H](O)[C@H]2O)C=C1
- Lecithin (MNXM1107699; seedM:cpd11624), C10H18NO8P*2, charge 0, SMILES [*]C(=O)OCC(COP(=O)([O-])OCC[N+](C)(C)C)OC([*])=O
- H(+) (MNXM1; mnx:PROTON), H, charge 1, SMILES [H+]

The same reaction in each source database:
- ModelSEED: CDPcholine + 1,2-Diacyl-sn-glycerol = CMP + H+ + Lecithin

Names: Diacylglycerol cholinephosphotransferase; rxn1186_r; diacylglycerol cholinephosphotransferase
EC numbers: 2.7.8.2 (diacylglycerol cholinephosphotransferase)
Source identifiers: ModelSEED rxn33407
MetaNetX MNXR180308
